An enzyme

The enzyme described above: Deleted entry
EC 3.2.2.18
Class: Hydrolases > Glycosylases > Hydrolysing N-glycosyl compounds

## Comment
Deleted entry: glycopeptide N-glycosidase. Now included with EC 3.5.1.52, peptide-N4-(N-acetyl-beta-glucosaminyl)asparagine amidase

## History
EC 3.2.2.18 created 1984, deleted 1989
